Organism: Petrotoga mobilis SJ95
Source: RegPrecise 3
Regulator type: RNA regulatory element
Size: 10 genes in 1 operons
Method: comparative genomics reconstruction; positions are relative to the first gene's start codon

Regulated operons:
- modA-modB-modC-mobB-moeA-moeA-moaA-moaC-COG2258-moaB. Element: CATTTTATAATGTCT... at -286 (score 92.7). Genes: modA (Pmob_0379): Molybdenum ABC transporter, substrate-binding protein (TC 3.A.1.8.1); modB (Pmob_0378): Molybdenum transport system permease protein ModB (TC 3.A.1.8.1); modC (Pmob_0377): Molybdenum transport ATP-binding protein ModC (TC 3.A.1.8.1); mobB (Pmob_0376): Molybdopterin-guanine dinucleotide biosynthesis protein MobB; moeA (Pmob_0375): Molybdopterin biosynthesis protein MoeA; moeA (Pmob_0374): Molybdopterin biosynthesis protein MoeA / Periplasmic molybdate-binding domain; moaA (Pmob_0373): Molybdenum cofactor biosynthesis protein MoaA; moaC (Pmob_0372): Molybdenum cofactor biosynthesis protein MoaC; COG2258 (Pmob_0371): Uncharacterized protein conserved in bacteria; moaB (Pmob_0370): Molybdenum cofactor biosynthesis protein MoaB.

Regulon: MOCO_RNA_motif regulon
Biological process: Molybdopterin biosynthesis; Molybdenum homeostasis
Effector: Molybdenum
Regulator family: RF01055
Regulog: MOCO_RNA_motif - Thermotogales
